Schematic representation of metabolite labeling from [1-13C]glucose during the first tricarboxylic acid (TCA) cycle turn
Consumption of Alcopops During Brain Maturation Period: Higher Impact of Fructose Than Ethanol on Brain Metabolism. Dounia El Hamrani, et al. Front Nutr. 2018;5:33. PMC5952002, F4

Schematic representation of metabolite labeling from [1-13C]glucose during the first tricarboxylic acid (TCA) cycle turn. In astrocytes, [1-13C]glucose follows either the pyruvate dehydrogenase (PDH; ) or the pyruvate carboxylase (PC; ), but only the PDH pathway occurs in neurons. At the end of the glycolysis, [1-13C]glucose provides [3-13C]pyruvate which can take two paths: either pyruvate dehydrogenase (PDH; ) or pyruvate carboxylase (PC; ). In the PDH pathway, [3-13C]pyruvate gives [2-13C]AcCoA which enters in the TCA cycle and leads to [4-13C]citrate, then to [4-13C] αKG. This intermediate αKG forms [4-13C]glutamate, which is metabolized in [4-13C]glutamine. Through TCA cycle, by the symmetry of some intermediates, [4-13C]αKG gives two isotopomers of OAA: [2-13C]OAA (50%) and [3-13C]OAA (50%). Then, it provides Asparate labeled in [2-13C] (50%) and [3-13C](50%). In the PC pathway (only in astrocyte compartment), [3-13C]pyruvate is converted in [3-13C]OAA which enters TCA cycle to form [2-13C]αKetoGlu which leads to [2-13C]glutamate and then to [2-13C]glutamine. α-KG, α-ketoglutarate; Ala, alanine; AcCoA, acetyl-CoA; Glu, glutamate; Gln, glutamine; GABA, γ-aminobutyric acid; Lac, lactate; OAA, oxaloacetate.
